L-ascorbate 6-phosphate lactonase
KEGG ortholog K03476
Symbol: ulaG
EC: 3.1.1.-

Reactions catalysed
* L-Ascorbate 6-phosphate + H2O <=> 3-Dehydro-L-gulonate 6-phosphate (R07677)

Pathways
* Ascorbate and aldarate metabolism (map00053)
* Metabolic pathways (map01100)
* Microbial metabolism in diverse environments (map01120)

Modules
* Ascorbate degradation, ascorbate => D-xylulose-5P (M00550)

Genes in model organisms
* Escherichia coli K-12 MG1655: ulaG

Cross-references
* COG: COG2220

References
* Zhang Z et al. The ascorbate transporter of Escherichia coli. J Bacteriol 185:2243-50 (2003) doi:10.1128/JB.185.7.2243-2250.2003
* Kuznetsova E et al. Enzyme genomics: Application of general enzymatic screens to discover new enzymes. FEMS Microbiol Rev 29:263-79 (2005) doi:10.1016/j.femsre.2004.12.006
